# 12-Hydroxyjasmonoyl-L-amino acid + [Reduced NADPH---hemoprotein reductase] + Oxygen <=> 12-Oxojasmonoyl-L-amino acid + [Oxidized NADPH---hemoprotein reductase] + 2 H2O
KEGG reaction R11808

Equation:
12-Hydroxyjasmonoyl-L-amino acid + [Reduced NADPH---hemoprotein reductase] + Oxygen <=> 12-Oxojasmonoyl-L-amino acid + [Oxidized NADPH---hemoprotein reductase] + 2 H2O

Compounds:
H2O (C00001, H2O)
Oxygen (C00007, O2)
[Reduced NADPH---hemoprotein reductase] (C03024)
[Oxidized NADPH---hemoprotein reductase] (C03161)
12-Hydroxyjasmonoyl-L-amino acid (C21696, C14H20NO5R)
12-Oxojasmonoyl-L-amino acid (C21699, C14H18NO5R)

Substrate-product pairs:
12-Hydroxyjasmonoyl-L-amino acid / 12-Oxojasmonoyl-L-amino acid (RC00087)

Enzymes:
12-hydroxyjasmonoyl-L-amino acid 12-hydroxylase (EC 1.14.14.49)

Comment:
the first step of two-step reaction (see R11807, R11808+R11809)

Cross-references:
RHEA: 55063
